# Follicular dendritic cells
Organism: Homo sapiens
Source: UniProt tissue, tissue

Members (3):
1. CR1, GGT5, TMEM119